Ligand: ginkgolide J
Type: natural product

Targets:
1. Glycine Receptor (All subtypes) (subunit-specific, inhibition; α1β > α1; PMID 18221374)
2. PAF receptor [Ptafr] (antagonist; pKi 5.0; mouse; PMID 12190325)